IFNG/IL-12, IL-23, IL-17 axis and NADPH complex in host defense against pathogens
Recent advances in understanding inherited deficiencies in immunity to infections. Gregory M. Constantine, et al. F1000Res. 2020;9:F1000 Faculty Rev-243. PMC7141165, F1

Mycobacteria are recognized and phagocytosed, leading to IL-12 (p40/p35) secretion by macrophages. Binding of IL-12 to its receptor on the surface of T H1 (or NK) cells activates the downstream JAK2 and TYK2 signaling cascade, resulting in STAT4 phosphorylation and dimerization. STAT4 homodimers translocate to the nucleus and induce the transcription of IFN-γ. Phosphorylated STAT1 homodimers translocate to the nucleus, resulting in the transcription of host defense genes. Similarly, IL-23 comprising the p40 and p19 subunits binds to the IL-23 receptor, leading to JAK2/TYK2 activation and STAT3 phosphorylation, dimerization, and nuclear translocation, where it associates with IRF4 and RORγt in the transcription of IL17- , IL21- , and IL22-related genes. The membrane-bound gp91 phox and p22 phox heterodimer (cytochrome b558) is stabilized by the transmembrane chaperone protein EROS. The remaining cytosolic components, p67 phox, p47 phox, and p40 phox, along with RAC2-GTP, associate to form the activated NADPH complex. Secondary signal from CD40/CD40L signaling activates the NF-κB pathway. GATA2, GATA binding factor 2; gp, glycoprotein; IFN, interferon; IFNG, interferon gamma; IFNGR, interferon gamma receptor; IL, interleukin; IL-12RB, IL-12 receptor subunit beta; IRF4, interferon regulatory factor 4; JAK2, Janus kinase 2; NAPDH, nicotinamide adenine dinucleotide; NEMO, nuclear factor-κB essential modulator; NF-κB, nuclear factor-κB; NK, natural killer; RAC2, Rac family small GTPase 2;RORγt, RAR-related orphan receptor γt; STAT, signal transducer and activator of transcription; T H1, T helper type 1; TYK2, tyrosine kinase 2. This figure is adapted and amended with permissions, from Figure 3 in Abers, A, Lionakis, M. Chronic mucocutaneous candidiasis and invasive fungal infection susceptibility. In: Sullivan, K.E, Stiehm, E.R Stiehm's Immune Deficiencies-Inborn Errors of Immunit. p1–44. 2nd ed. Copyright Elsevier Science & Technology. 2020 .

Automatic matches of the figure's words to Homo sapiens gene names (unchecked): SMOX, PAOX, SOAT1, STAT1, STAT2, STAT3, STAT4, STAT6, STAT5A, STAT5B, IKBKG, QRSL1, GATA1, GATA2, GATA3, GATA4, GATA5, GATA6, RPL21, IGKV2D-10, RPL22, IGKV1D-42
